Regulated entity: EXOC7
Type: protein
Organism: Homo sapiens
Identifier: Q9UPT5
Protein name: Exocyst complex component 7

Curated causal relations that act on it:
RHOQ (Rho-related GTP-binding protein RhoQ) up-regulates EXOC7 by binding.
  Evidence (PMID 12687004; Homo sapiens): Here we show that tc10 interacts with one of the components of the exocyst complex, exo70.

MAPK1 (Mitogen-activated protein kinase 1) up-regulates EXOC7 by phosphorylation at Ser250 (SSSGVPYsPAIPNKR).
  Evidence (PMID 22595671; Homo sapiens): Erk1/2 phosphorylation enhances the binding of exo70 to other exocyst components and promotes the assembly of the exocyst complex in response to epidermal growth factor (egf) signaling.